Automatic matches of the figure's words to Homo sapiens gene names (unchecked): PPP4C, ACR

Caption: Addition of furfural moderately increased expression of most genes in the histidine pathway. With the exception of hisG, all other genes in this pathway were upregulated in response to furfural addition. Ratios for these changes are shown in parentheses. ACR, aminoimidazole carboxamide ribonucleotide.
Paper: Furfural Inhibits Growth by Limiting Sulfur Assimilation in Ethanologenic Escherichia coli Strain LY180 . Elliot N. Miller, et al. Appl Environ Microbiol. 2009 Oct;75(19):6132-6141. PMC2753092, F2
Pathway figure: Addition of furfural moderately increased expression of most genes in the histidine pathway
